origin recognition complex subunit 5
KEGG ortholog K02607
Symbol: ORC5

[Pathways]
Cell cycle (map04110)
Cell cycle - yeast (map04111)
Meiosis - yeast (map04113)

[Functional classification]
KEGG Orthology (KO) > Brite Hierarchies > Protein families: metabolism > Protein phosphatases and associated proteins
KEGG Orthology (KO) > Brite Hierarchies > Protein families: genetic information processing > DNA replication proteins
Protein phosphatases and associated proteins > Protein serine/threonine phosphatases > Phosphoprotein phosphatases (PPPs) > Protein phosphatase-1 > PP1-interacting proteins (PIPs)
DNA replication proteins > Eukaryotic type > DNA Replication Initiation Factors > pre-RC (pre-replication complex)

[Genes in model organisms]
Homo sapiens (human): ORC5
Mus musculus (house mouse): Orc5
Drosophila melanogaster (fruit fly): Orc5
Caenorhabditis elegans (nematode): orc-5
Saccharomyces cerevisiae (budding yeast): ORC5
Arabidopsis thaliana (thale cress): ORC5
Rattus norvegicus (rat): Orc5
Danio rerio (zebrafish): orc5
Schizosaccharomyces pombe (fission yeast): orc5
Oryza sativa japonica (Japanese rice): ORC5

[References]
Chen S et al. Orc6 is required for dynamic recruitment of Cdt1 during repeated Mcm2-7 loading. Genes Dev 21:2897-907 (2007) doi:10.1101/gad.1596807
